A mathematical model

Compartments: cell_cytoplasm (size 1); extracellular (size 100); cell_periplasm (size 0.25)

Species
- ACCOA: in cell_cytoplasm; initial 0.154743
- ACO: in cell_cytoplasm; initial 0.0321498
- ACP: in cell_cytoplasm; initial 0.0143909
- AKG: in cell_cytoplasm; initial 0.59787
- BPG: in cell_cytoplasm; initial 0.0654106
- CIT: in cell_cytoplasm; initial 0.0895305
- DAP: in cell_cytoplasm; initial 0.437094
- E4P: in cell_cytoplasm; initial 0.1313
- F6P: in cell_cytoplasm; initial 0.261766
- FDP: in cell_cytoplasm; initial 0.281808
- FUM: in cell_cytoplasm; initial 0.213115
- G6P: in cell_cytoplasm; initial 0.86113
- GAP: in cell_cytoplasm; initial 0.117183
- GL6P: in cell_cytoplasm; initial 0.00326165
- GLX: in cell_cytoplasm; initial 0.00881041
- ICIT: in cell_cytoplasm; initial 0.105782
- KDPG: in cell_cytoplasm; initial 0.0868177
- MAL: in cell_cytoplasm; initial 1.03215
- NAD: in cell_cytoplasm; initial 1.41154
- NADH: in cell_cytoplasm; initial 0.158456
- NADP: in cell_cytoplasm; initial 0.167837
- NADPH: in cell_cytoplasm; initial 0.0891628
- OAA: in cell_cytoplasm; initial 0.12784
- PEP: in cell_cytoplasm; initial 0.997038
- PGA2: in cell_cytoplasm; initial 0.378297
- PGA3: in cell_cytoplasm; initial 0.696274
- PGN: in cell_cytoplasm; initial 0.1316
- PYR: in cell_cytoplasm; initial 0.236891
- Q: in cell_cytoplasm; initial 0.326117
- QH2: in cell_cytoplasm; initial 0.673883
- R5P: in cell_cytoplasm; initial 0.106842
- RU5P: in cell_cytoplasm; initial 0.341827
- S7P: in cell_cytoplasm; initial 0.141985
- SUC: in cell_cytoplasm; initial 0.216055
- SUCCOA: in cell_cytoplasm; initial 0.0410878
- X5P: in cell_cytoplasm; initial 0.506018
- ei: in cell_cytoplasm; initial 0.000334013
- eiP: in cell_cytoplasm; initial 0.00638116
- eiia: in cell_cytoplasm; initial 0.0142019
- eiiaP: in cell_cytoplasm; initial 0.480569
- eiicb: in cell_cytoplasm; initial 4.7191e-05
- eiicbP: in cell_cytoplasm; initial 0.000342621
- hpr: in cell_cytoplasm; initial 0.000191212
- hprP: in cell_cytoplasm; initial 0.00525081
- icd: in cell_cytoplasm; initial 0.000542744
- icdP: in cell_cytoplasm; initial 0.0514573
- tal: in cell_cytoplasm; initial 0.00278094
- talC3: in cell_cytoplasm; initial 0.0572191
- tkt: in cell_cytoplasm; initial 0.0138308
- tktC2: in cell_cytoplasm; initial 0.0561692
- ADP: in cell_cytoplasm; initial 0.598315
- AMP: in cell_cytoplasm; initial 0.186253
- ATP: in cell_cytoplasm; initial 2.5722
- CAMP: in cell_cytoplasm; initial 0.923131
- COA: in cell_cytoplasm; initial 0.5; fixed
- HCO3: in cell_cytoplasm; initial 1.4; fixed
- P: in cell_cytoplasm; initial 9.76395
- MG: in cell_cytoplasm; initial 1; fixed
- MgADP: in cell_cytoplasm; initial 0.262683; fixed
- MgATP: in cell_cytoplasm; initial 2.37121; fixed
- MgFDP: in cell_cytoplasm; initial 0.0413815; fixed
- ASP: in cell_cytoplasm; initial 1.17
- CYS: in cell_cytoplasm; initial 0.085; fixed
- MN: in cell_cytoplasm; initial 0.3; fixed
- Hin: in cell_cytoplasm; initial 3.16228e-05; fixed
- H2O: in cell_cytoplasm; initial 1; fixed
- O2: in cell_cytoplasm; initial 0.21; fixed
- FAD: in cell_cytoplasm; initial 0.253914
- FADH2: in cell_cytoplasm; initial 0.746086
- ACE: symbol ACEx; in cell_cytoplasm; initial 0.000186708
- GLCx: in extracellular; initial 55.5
- Px: in extracellular; initial 10; fixed
- ACEx: symbol ACEx_0; in extracellular; initial 0.000186687
- Hout: in cell_periplasm; initial 5.37448e-05
- GLCp: in cell_periplasm; initial 0.00403337
- Pp: in cell_periplasm; initial 9.99943
- ACEp: in cell_periplasm; initial 0.000186697
- G3P: in cell_cytoplasm; initial 1
- GLY: in cell_cytoplasm; initial 1
- MCOA: in cell_cytoplasm; initial 1
- LGLU: in cell_cytoplasm; initial 1
- BA: in cell_cytoplasm; initial 1
- 3HP: symbol _3HP; in cell_cytoplasm; initial 0
- MSA: in cell_cytoplasm; initial 0
- GLYp: in cell_periplasm; initial 0
- GLYx: in extracellular; initial 0
- MCOAp: in cell_cytoplasm; initial 0
- MCOAx: in cell_cytoplasm; initial 0
- 3HPp: symbol _3HPp; in cell_periplasm; initial 0
- 3HPx: symbol _3HPx; in extracellular; initial 0

Reactions
1. PGI: G6P <=> F6P
   modifiers: PEP (lowers the rate), PGN (lowers the rate)
   rate = cell * Function_for_PGI(F6P, G6P, Keq, KmF6P, KmG6P, KmPEP, PEP, Vmax, PGN, KmPGN)
   with Keq = 0.36, KmF6P = 0.147, KmG6P = 0.28, KmPEP = 1.999, Vmax = 2.32456, KmPGN = 0.515958
2. PFK: ATP + F6P <=> ADP + FDP
   modifiers: PEP (lowers the rate), MgADP (raises the rate), MgATP
   rate = cell * Function_for_PFK(ATP, F6P, FDP, KefrADP, KefrPEP, KeftADP, KeftPEP, Keq, KirADP, KirATP, KirF6P, KirFDP, KitADP, KitATP, KitF6P, KitFDP, KmrADP, KmrATPMg, KmrF6P, KmrFDP, KmtADP, KmtATPMg, KmtF6P, KmtFDP, L0, MgADP, MgATP, PEP, Vmax, Wr, Wt, n)
   with KefrADP = 0.0735264, KefrPEP = 19.98, KeftADP = 9.009, KeftPEP = 0.26026, Keq = 1998, KirADP = 54.945, KirATP = 2.4975e-05, KirF6P = 1.84615, KirFDP = 0.045954, KitADP = 80.08, KitATP = 0.014014, KitF6P = 0.00856856, KitFDP = 50.5505, KmrADP = 0.690009, KmrATPMg = 8.12187e-05, KmrF6P = 2.05205e-05, KmrFDP = 10.01, KmtADP = 2.002, KmtATPMg = 3.34334, KmtF6P = 32.967, KmtFDP = 9.99, L0 = 14.0851, Vmax = 0.185253, Wr = 0.0237041, Wt = 0.146735, n = 4
3. FBA: FDP <=> DAP + GAP
   modifier: PEP (lowers the rate)
   rate = cell * Function_for_FBA(DAP, FDP, GAP, Keq, KmDAP, KmFDP, KmGAP, KmPEP, PEP, Vmax)
   with Keq = 0.18981, KmDAP = 0.13001, KmFDP = 0.12012, KmGAP = 0.13001, KmPEP = 0.5, Vmax = 21.6978
4. TPI: DAP <=> GAP
   rate = cell * Function_for_TPI(DAP, GAP, Keq, KmDAP, KmGAP, Vmax)
   with Keq = 0.270203, KmDAP = 0.01, KmGAP = 1.89301, Vmax = 24.1843
5. GDH: GAP + NAD + P <=> BPG + NADH
   rate = cell * Function_for_GDH(BPG, GAP, Keq, KmBPG, KmGAP, KmNAD, KmNADH, KmP, NAD, NADH, P, Vmax)
   with Keq = 20, KmBPG = 0.2, KmGAP = 2.47265, KmNAD = 0.0110454, KmNADH = 3.69797, KmP = 0.017, Vmax = 8.66573
6. PGK: ADP + BPG <=> ATP + PGA3
   modifiers: MgADP (raises the rate), MgATP (lowers the rate)
   rate = cell * Function_for_PGK(BPG, Keq, KmADPMg, KmATPMg, KmBPG, KmPGA3, MgADP, MgATP, PGA3, Vmax)
   with Keq = 99.9925, KmADPMg = 0.085416, KmATPMg = 3.47737, KmBPG = 0.0113296, KmPGA3 = 2.45722, Vmax = 16.1089
7. GPM: PGA3 <=> PGA2
   rate = cell * Function_for_GPM(Keq, KmPGA2, KmPGA3, PGA2, PGA3, Vmax)
   with Keq = 0.565818, KmPGA2 = 1.9153, KmPGA3 = 0.115, Vmax = 10.9934
8. ENO: PGA2 <=> PEP
   rate = cell * Function_for_ENO(Keq, KmPEP, KmPGA2, PEP, PGA2, Vmax)
   with Keq = 3, KmPEP = 0.1, KmPGA2 = 0.1, Vmax = 11.7189
9. PYK: ADP + PEP => ATP + PYR
   modifiers: FDP (raises the rate), G6P (raises the rate), GL6P (raises the rate), MgADP (raises the rate), MgATP (lowers the rate), R5P (raises the rate), RU5P (raises the rate), S7P (raises the rate), SUCCOA (lowers the rate), X5P (raises the rate)
   rate = cell * Function_for_PYK(ADP, FDP, G6P, GL6P, KefrFDP, KefrG6P, KefrGL6P, KefrR5P, KefrRU5P, KefrS7P, KefrX5P, KeftATP, KeftSUCCOA, KirADP, KirATP, KirPEP, KirPYR, KirPyrATP, KitADP, KitATP, KitPEP, KitPYR, KitPyrATP, KmrADPMg, KmrPEP, KmtADPMg, KmtPEP, L0, MgADP, MgATP, PEP, PYR, R5P, RU5P, S7P, SUCCOA, Vmax, X5P, n)
   with KefrFDP = 0.449149, KefrG6P = 0.158746, KefrGL6P = 0.150482, KefrR5P = 9.33254, KefrRU5P = 1.53591, KefrS7P = 0.0785955, KefrX5P = 0.677374, KeftATP = 3.69117, KeftSUCCOA = 8.26406, KirADP = 0.517585, KirATP = 96.0333, KirPEP = 0.181056, KirPYR = 15.1403, KirPyrATP = 230.781, KitADP = 0.224911, KitATP = 0.039564, KitPEP = 0.465672, KitPYR = 0.2499, KitPyrATP = 11.3691, KmrADPMg = 0.326144, KmrPEP = 5.56368e-07, KmtADPMg = 0.054678, KmtPEP = 0.11475, L0 = 50.4818, Vmax = 0.74716, n = 4
10. ZWF: G6P + NADP <=> GL6P + NADPH
   rate = cell * Function_for_ZWF(G6P, GL6P, KdG6P, KdGL6P, Keq, KmG6P, KmGL6P, KmNADP, KmNADPH, NADP, NADPH, Vmax)
   with KdG6P = 0.192, KdGL6P = 0.02, Keq = 6e+10, KmG6P = 0.118525, KmGL6P = 0.328629, KmNADP = 0.0274, KmNADPH = 0.0168, Vmax = 0.2658
11. PGL: GL6P <=> PGN
   modifier: G6P (lowers the rate)
   rate = cell * Function_for_PGL(G6P, GL6P, Keq, KiG6P, KmGL6P, KmPGN, PGN, Vmax)
   with Keq = 42.7572, KiG6P = 2.0001, KmGL6P = 0.022977, KmPGN = 9.99, Vmax = 11.5967
12. GND: NADP + PGN <=> NADPH + RU5P + HCO3
   modifiers: ATP (lowers the rate), FDP (lowers the rate)
   rate = cell * Function_for_GND(ATP, FDP, HCO3, KdHCO3, KdHCO3NADPH, KdNADP, KdNADPH, KdRu5P, KefATP, KefFbP, KefNADPATP, KefNADPFbP, Keq, KmHCO3, KmNADP, KmNADPH, KmPGN, KmRU5P, NADP, NADPH, PGN, RU5P, Vmax)
   with KdHCO3 = 58.8951, KdHCO3NADPH = 9.7257, KdNADP = 0.116989, KdNADPH = 0.00340034, KdRu5P = 0.0440044, KefATP = 0.0650065, KefFbP = 0.0129987, KefNADPATP = 0.139986, KefNADPFbP = 0.00519948, Keq = 49.962, KmHCO3 = 6.41899, KmNADP = 0.049, KmNADPH = 68.3828, KmPGN = 0.093, KmRU5P = 45.1977, Vmax = 4.08105
13. RPE: RU5P <=> X5P
   rate = cell * Function_for_RPE(Keq, KmRU5P, KmX5P, RU5P, Vmax, X5P)
   with Keq = 1.5015, KmRU5P = 0.872522, KmX5P = 0.893607, Vmax = 6.00103
14. RPI: RU5P <=> R5P
   modifier: E4P (lowers the rate)
   rate = cell * Function_for_RPI(E4P, Keq, KmE4P, KmR5P, KmRU5P, R5P, RU5P, Vmax)
   with Keq = 0.330093, KmE4P = 0.67067, KmR5P = 3.09715, KmRU5P = 4.40263, Vmax = 8
15. X5P_GAP_TKT: tkt + X5P <=> GAP + tktC2
   rate = cell * Function_for_X5P_GAP_TKT(GAP, Keq, X5P, kcat, tkt, tktC2)
   with Keq = 1.001, kcat = 40
16. F6P_E4P_TKT: E4P + tktC2 <=> F6P + tkt
   rate = cell * Function_for_F6P_E4P_TKT(E4P, F6P, Keq, kcat, tkt, tktC2)
   with Keq = 0.5005, kcat = 40.0002
17. S7P_R5P_TKT: R5P + tktC2 <=> S7P + tkt
   rate = cell * Function_for_S7P_R5P_TKT(Keq, R5P, S7P, kcat, tkt, tktC2)
   with Keq = 0.33033, kcat = 199.979
18. F6P_GAP_TAL: GAP + talC3 <=> F6P + tal
   rate = cell * Function_for_F6P_GAP_TAL(F6P, GAP, Keq, kcat, tal, talC3)
   with Keq = 0.11011, kcat = 119.992
19. S7P_E4P_TAL: S7P + tal <=> E4P + talC3
   rate = cell * Function_for_S7P_E4P_TAL(E4P, Keq, S7P, kcat, tal, talC3)
   with Keq = 26.6266, kcat = 99.9991
20. FBP: FDP => F6P + P
   modifiers: AMP (lowers the rate), MG (raises the rate), MgFDP (raises the rate)
   rate = cell * Function_for_FBP(AMP, F6P, FDP, KdFDPMg, KirAMP, KirAMPFDP, KirF6P, KirF6PMg, KirFDP, KirFDPMg, KirFDPMgMg, KirP, KirPF6P, KirPF6PMg, KirPMg, KitAMP, KitAMPFDP, KitF6P, KitF6PMg, KitFDP, KitFDPMg, KitFDPMgMg, KitP, KitPF6P, KitPF6PMg, KitPMg, KmrFDP, KmrMg, KmtFDP, KmtMg, L0, MG, MgFDP, P, Vmax, n)
   with KirAMP = 0.00122122, KirAMPFDP = 0.256256, KirF6P = 1.12112, KirF6PMg = 0.384615, KirFDP = 1.35327, KirFDPMg = 0.75924, KirFDPMgMg = 0.356356, KirP = 3.16316, KirPF6P = 6.60538, KirPF6PMg = 48.4484, KirPMg = 0.856, KitAMP = 0.000255, KitAMPFDP = 690, KitF6P = 0.304, KitF6PMg = 315, KitFDP = 0.043101, KitFDPMg = 0.00642, KitFDPMgMg = 100, KitP = 0.642, KitPF6P = 0.00689, KitPF6PMg = 16.5, KitPMg = 539, KmrFDP = 0.0636141, KmrMg = 0.039039, KmtFDP = 1e-05, KmtMg = 55.055, L0 = 0.000815, Vmax = 0.215583, n = 4
21. PPC: PEP + HCO3 <=> OAA + P
   modifiers: ACCOA (raises the rate), CIT (lowers the rate), FDP (raises the rate), FUM (lowers the rate), MAL (lowers the rate), SUC (lowers the rate), ASP, CYS (raises the rate)
   rate = cell * Function_for_PPC(ACCOA, ASP, CIT, CYS, FDP, FUM, HCO3, KdrOAA, KdrPEP, KdtOAA, KdtPEP, KefrACCOA, KefrASP, KefrCIT, KefrCYS, KefrFDP, KefrFDPACCOA, KefrFUM, KefrMAL, KefrSUC, KeftACCOA, KeftASP, KeftCIT, KeftCYS, KeftFDP, KeftFDPACCOA, KeftFUM, KeftMAL, KeftSUC, Keq, KmrHCO3, KmrOAA, KmrP, KmrPEP, KmtHCO3, KmtOAA, KmtP, KmtPEP, L0, MAL, OAA, P, PEP, SUC, Vmax, n)
   with KdrOAA = 4.35404, KdrPEP = 655.591, KdtOAA = 17.9127, KdtPEP = 0.0121991, KefrACCOA = 0.140029, KefrASP = 0.389183, KefrCIT = 34.4277, KefrCYS = 0.000448843, KefrFDP = 9.99126, KefrFDPACCOA = 0.0156251, KefrFUM = 2.7475, KefrMAL = 0.23002, KefrSUC = 22.9834, KeftACCOA = 1.27598, KeftASP = 27.4729, KeftCIT = 0.521945, KeftCYS = 0.977374, KeftFDP = 13.2064, KeftFDPACCOA = 47.7563, KeftFUM = 9.76119, KeftMAL = 0.737283, KeftSUC = 107.18, Keq = 149.705, KmrHCO3 = 0.00219811, KmrOAA = 13.0469, KmrP = 0.663356, KmrPEP = 3.20089, KmtHCO3 = 0.00220031, KmtOAA = 6.80995, KmtP = 0.285131, KmtPEP = 5.12497, L0 = 6.37209e-06, Vmax = 21.439, n = 4.00319
22. PCK: ATP + OAA <=> ADP + PEP + HCO3
   modifiers: MgADP (lowers the rate), MgATP (raises the rate)
   rate = cell * Function_for_PCK(ADP, HCO3, Keq, KmADP, KmATP, KmHCO3, KmOAA, KmPEP, MgADP, MgATP, OAA, PEP, Vmax)
   with Keq = 1.88166, KmADP = 0.04997, KmATP = 0.0600418, KmHCO3 = 2.6319, KmOAA = 0.66966, KmPEP = 0.0699833, Vmax = 8.08777
23. PPS: ATP + PYR <=> AMP + PEP + P
   modifiers: ADP (lowers the rate), AKG (lowers the rate), OAA (lowers the rate), MG (raises the rate), MgADP (raises the rate), MgATP
   rate = cell * Function_for_PPS(ADP, AKG, AMP, ATP, KdADPMg, KdAMP, KdATPMg, KdATPMgPPS, KdMg, KdP, KdPEP, KdPYR, KefADP, KefAKG, KefATP, KefOAA, Keq, KmAMP, KmATPMg, KmP, KmPEP, KmPYR, MG, MgADP, MgATP, OAA, P, PEP, PYR, Vmax, W, alpha)
   with KdAMP = 1480, KdATPMgPPS = 0.0549, KdMg = 36.9, KdP = 346, KdPEP = 95.7, KdPYR = 2740, KefADP = 0.0283, KefAKG = 0.274, KefATP = 0.000628, KefOAA = 0.796, Keq = 200000, KmAMP = 0.000384, KmATPMg = 0.0549, KmP = 84.4, KmPEP = 20.7, KmPYR = 0.229, Vmax = 0.0163772, W = 10, alpha = 38900
24. MAE: MAL + NAD => NADH + PYR + HCO3
   modifiers: ATP (lowers the rate), ACCOA (lowers the rate), COA (raises the rate), MG (raises the rate), ASP (raises the rate), MN (lowers the rate)
   rate = cell * Function_for_MAD(ACCOA, ASP, ATP, COA, KefrACCOA, KefrASP, KefrATP, KefrCOA, KeftACCOA, KeftASP, KeftATP, KeftCOA, KirNAD, KitNAD, KmrMAL, KmrMg, KmrMn, KmrNAD, KmtMAL, KmtMg, KmtMn, KmtNAD, L0, MAL, MG, MN, NAD, Vmax, n)
   with KefrACCOA = 1.83336, KefrASP = 0.362142, KefrATP = 88.9752, KefrCOA = 0.268, KeftACCOA = 0.197, KeftASP = 0.583, KeftATP = 0.26, KeftCOA = 0.268, KirNAD = 0.636457, KitNAD = 0.990398, KmrMAL = 0.212913, KmrMg = 0.191871, KmrMn = 0.272568, KmrNAD = 1.36636, KmtMAL = 0.093, KmtMg = 2.37681, KmtMn = 0.410198, KmtNAD = 0.108, L0 = 19.9, Vmax = 6.64269, n = 4
25. PDH: COA + NAD + PYR <=> ACCOA + NADH + HCO3
   rate = cell * Function_for_PDH(ACCOA, COA, HCO3, Keq, KmACCOA, KmCOA, KmHCO3, KmNAD, KmNADH, KmPYR, NAD, NADH, PYR, Vmax)
   with Keq = 3138.16, KmACCOA = 10.174, KmCOA = 0.00500461, KmHCO3 = 0.00545112, KmNAD = 0.00999, KmNADH = 6.63512, KmPYR = 2, Vmax = 961.706
26. GLT: ACCOA + OAA <=> CIT + COA
   modifiers: ATP (lowers the rate), AKG (lowers the rate), NADH (lowers the rate)
   rate = cell * Function_for_GLT(ACCOA, AKG, ATP, CIT, COA, KdACCOA0, KdcsCIT, KdcsCOA, KdcsOAA, Keq, Ki1AKG, Ki1NADH, Ki2AKG, Ki2NADH, KiATP, KmACCOA0, KmOAA0, KmcsCIT, KmcsCOA, NADH, OAA, Vmax)
   with KdACCOA0 = 0.699309, KdcsCIT = 7.38128, KdcsCOA = 0.00174282, KdcsOAA = 0.154601, Keq = 83067.1, Ki1AKG = 0.0150083, Ki1NADH = 0.000330313, Ki2AKG = 0.256252, Ki2NADH = 0.0504, KiATP = 0.579939, KmACCOA0 = 0.119974, KmOAA0 = 0.00123458, KmcsCIT = 1.15715, KmcsCOA = 9.6344e-05, Vmax = 57.0584
27. ACN_1: CIT <=> ACO
   modifier: ICIT (lowers the rate)
   rate = cell * Function_for_ACN_1(ACO, CIT, ICIT, Keq, KmACO_ACN, KmCIT_ACN, KmICIT_ACN, Vmax)
   with Keq = 0.384503, Vmax = 9.72413
28. ACN_2: ACO <=> ICIT
   modifier: CIT (lowers the rate)
   rate = cell * Function_for_ACN_2(ACO, CIT, ICIT, Keq, KmACO_ACN, KmCIT_ACN, KmICIT_ACN, Vmax)
   with Keq = 3.49183, Vmax = 9.86571
29. ICD: ICIT + NADP <=> AKG + NADPH + HCO3
   modifier: icd (raises the rate)
   rate = cell * Function_for_ICD(AKG, ICIT, Keq, KmAKG, KmICIT, KmNADP, KmNADPH, NADP, NADPH, icd, kcat)
   with Keq = 28.1631, KmAKG = 0.038038, KmICIT = 0.010989, KmNADP = 0.005994, KmNADPH = 0.000683333, kcat = 2461.97
30. LPD: COA + AKG + NAD => NADH + SUCCOA + HCO3
   rate = cell * Function_for_LPD(AKG, COA, KdAKG, KmAKG, KmCOA, KmNAD, NAD, Vmax, alpha)
   with KdAKG = 14.9386, KmAKG = 0.020002, KmCOA = 0.0760076, KmNAD = 0.0980098, Vmax = 0.0684413, alpha = 16.4304
31. SK: ADP + SUCCOA + P <=> ATP + COA + SUC
   rate = cell * Function_for_SK(ADP, ATP, COA, Keq, KmADP, KmATP, KmCOA, KmP, KmSUC, KmSUCCOA, P, SUC, SUCCOA, Vmax)
   with Keq = 1.15994, KmADP = 0.00868475, KmATP = 0.102321, KmCOA = 0.255019, KmP = 0.914709, KmSUC = 0.800744, KmSUCCOA = 0.0085, Vmax = 76.8163
32. SDH: FAD + SUC <=> FUM + FADH2
   rate = cell * Function_for_SDH(FUM, KefFUM, KefSUC, Keq, KmFUM, KmQ, KmQH2, KmSUC, FAD, FADH2, SUC, Vmax)
   with KefFUM = 0.067048, KefSUC = 0.0322425, Keq = 2250, KmFUM = 1.36019, KmQ = 0.00160718, KmQH2 = 0.00611663, KmSUC = 0.805727, Vmax = 1.56184
33. FUMA: FUM <=> MAL
   rate = cell * Function_for_FUMA(FUM, Keq, KmFUM, KmMAL, MAL, Vmax)
   with Keq = 4.99966, KmFUM = 0.6, KmMAL = 0.7, Vmax = 53.3414
34. MQO: MAL + Q <=> OAA + QH2
   rate = cell * Function_for_MQO(Keq, KmMAL, KmOAA, KmQ, KmQH2, MAL, OAA, Q, QH2, Vmax)
   with Keq = 9, KmMAL = 0.435, KmOAA = 75.8036, KmQ = 0.0414, KmQH2 = 8.77942, Vmax = 4.62283
35. MDH: QH2 + OAA <=> MAL + Q
   modifiers: NAD (lowers the rate), NADH (raises the rate)
   rate = cell * Function_for_MDH(Keq, KiNAD, KiNADH, KiOAA, KmMAL, KmNAD, KmNADH, KmOAA, MAL, NAD, NADH, OAA, Vmax)
   with Keq = 100000, KiNAD = 0.0233122, KiNADH = 0.000196981, KiOAA = 2.46446, KmMAL = 0.86, KmNAD = 0.64, KmNADH = 0.003, KmOAA = 0.001, Vmax = 6.11492
36. ACEA: ICIT <=> GLX + SUC
   modifiers: PEP (lowers the rate), PGA3 (lowers the rate)
   rate = cell * Function_for_ACEA(GLX, ICIT, KdICITsuc, KdPEP, KdPEPglx, KdPEPicit, KdPGA3, KdSUC, Keq, KmGLX, KmICIT, KmSUC, PEP, PGA3, SUC, Vmax)
   with KdICITsuc = 0.00489074, KdPEP = 1.05105, KdPEPglx = 0.0358555, KdPEPicit = 0.164263, KdPGA3 = 0.8, KdSUC = 0.53053, Keq = 8.8088, KmGLX = 0.13013, KmICIT = 0.063063, KmSUC = 0.58941, Vmax = 1.52595
37. ACEB: ACCOA + GLX <=> COA + MAL
   rate = cell * Function_for_ACEB(ACCOA, COA, GLX, Keq, KmACCOA, KmCOA, KmGLX, KmMAL, MAL, Vmax)
   with Keq = 230000, KmACCOA = 0.009, KmCOA = 10.5652, KmGLX = 0.021, KmMAL = 15.0572, Vmax = 0.352769
38. ACEK_1: ATP + icd <=> ADP + icdP
   rate = cell * Function_for_ACEK_1(ADP, ATP, Keq, icd, icdP, k)
   with Keq = 888, k = 1.25457
39. ACEK_2: icdP <=> icd + P
   rate = cell * Function_for_ACEK_2(Keq, P, icd, icdP, k)
   with Keq = 400, k = 0.0332
40. EDD: PGN <=> KDPG
   rate = cell * Function_for_EDD(KDPG, Keq, KmKDPG, KmPGN, PGN, Vmax)
   with Keq = 1000, KmKDPG = 0.318316, KmPGN = 0.6, Vmax = 0.111359
41. EDA: KDPG <=> GAP + PYR
   rate = cell * Function_for_EDA(GAP, KDPG, Keq, KmGAP, KmKDPG, KmPYR, PYR, Vmax)
   with Keq = 0.5, KmGAP = 86.678, KmKDPG = 0.06, KmPYR = 10, Vmax = 0.0775241
42. NDHI: NADH + Q + 4 Hin <=> NAD + QH2 + 4 Hout
   modifiers: Hin, Hout
   rate = Function_for_NDH1(Vmax, Hin, Hout, NADH, Q, NAD, QH2, KeqNDH)
   with Vmax = 23.0735
43. PNT: NAD + NADPH <=> NADH + NADP
   rate = cell * Function_for_PNT(Keq, NAD, NADH, NADP, NADPH, k)
   with Keq = 0.181891, k = 2.49441
44. ADK: AMP + ATP <=> 2 ADP
   rate = cell * Function_for_ADK(ADP, AMP, ATP, Keq, k)
   with Keq = 0.962758, k = 0.242256
45. ATP_SYN: ADP + P + 4 Hout <=> ATP + 4 Hin
   modifiers: Hin, Hout
   rate = Function_for_ATP_SYN(Vmax, Hin, Hout, ADP, P, ATP, Keq)
   with Vmax = 108.733, Keq = 49.8315
46. CYA: ATP <=> CAMP + 2 P
   modifier: eiiaP (raises the rate)
   rate = cell * Function_for_CYA(ATP, CAMP, Keq, P, k, eiiaP, KaeiiaP)
   with Keq = 2591.19, k = 0.00414418, KaeiiaP = 0.180981
47. DOS: CAMP <=> AMP
   rate = cell * Function_for_DOS(AMP, CAMP, Keq, k)
   with Keq = 674.242, k = 0.00828
48. ACK: ACP + ADP <=> ACE + ATP
   rate = cell * Function_for_ACK(ACEx, ACP, ADP, ATP, Keq, KmACE, KmACP, KmADP, KmATP, Vmax, cell)
   with Keq = 174, KmACE = 7, KmACP = 0.16, KmADP = 0.5, KmATP = 0.07, Vmax = 7.23
49. ACS: ACE + ATP + COA => ACCOA + AMP + 2 P
   rate = cell * Function_for_ACS(ACEx, ATP, COA, KmACE, KmATP, KmCOA, Vmax, cell)
   with KmACE = 0.07, KmATP = 0.1, KmCOA = 0.01, Vmax = 7.3
50. PTA: ACCOA + P <=> COA + ACP
   rate = cell * Function_for_PTA(ACCOA, ACP, COA, Keq, KiACCOA, KiACP, KiCOA, KiP, KmACP, KmP, P, Vmax)
   with Keq = 0.0053952, KiACCOA = 0.2, KiACP = 0.2, KiCOA = 0.029, KiP = 13.54, KmACP = 0.7, KmP = 6.1, Vmax = 2.7
51. PTS_0: ei + PEP <=> eiP + PYR
   rate = cell * Function_for_PTS_0(KmPEP, KmPYR, PEP, PYR, ei, eiP, kF, kR)
   with KmPEP = 0.6, KmPYR = 1, kF = 12000, kR = 8000
52. PTS_1: hpr + eiP <=> hprP + ei
   rate = cell * (k1 * hpr * eiP - k2 * hprP * ei)
   with k1 = 200000, k2 = 8000
53. PTS_2: eiia + hprP <=> eiiaP + hpr
   rate = cell * (k1 * eiia * hprP - k2 * eiiaP * hpr)
   with k1 = 61000, k2 = 47000
54. PTS_3: eiicb + eiiaP <=> eiicbP + eiia
   rate = cell * (k1 * eiicb * eiiaP - k2 * eiicbP * eiia)
   with k1 = 11000, k2 = 4000
55. PTS_4: GLCp + eiicbP <=> G6P + eiicb
   rate = Function_for_PTS_4(G6P, GLCp, KmG6P, KmGLC, cell, eiicb, eiicbP, kF, kR)
   with KmG6P = 2125.91, KmGLC = 0.02, kF = 4000, kR = 1e-05
56. _GLC_FEED: (nothing) => GLCx
   rate = extracellular * Function_for_GLC_FEED(FEED, cell, extracellular)
57. CYTBO: 2 QH2 + 8 Hin + O2 <=> 2 Q + 8 Hout + 2 H2O
   modifiers: Hin, Hout
   rate = Function_for_CYTBO(Vmax, Hin, Hout, Keq, O2, QH2, Q)
   with Vmax = 8.54045, Keq = 12.067
58. SQR: FADH2 + Q <=> FAD + QH2
   rate = cell * Function_for_SQR(FADH2, Q, FAD, QH2, Keq, Vmax)
   with Keq = 0.94033, Vmax = 3.41617
59. NDHII: NADH + Q <=> NAD + QH2
   rate = cell * Function_for_NDH2(Vmax, NADH, Q, NAD, QH2, KeqNDH)
   with Vmax = 30.8306
60. GROWTH: 116 G6P + 204 E4P + 845 PGA3 + 1010 OAA + 610 AKG + 1601 PYR + 507 R5P + 293 PEP + 73 GAP + 40 F6P + 10169 NADPH + 2118 ACCOA + 2004 NAD + 30508 ATP => 10169 NADP + 2118 COA + 2004 NADH + 30508 ADP + 30508 P
   rate = cell * Function_for_GROWTH(Vmax, G6P, E4P, PGA3, OAA, AKG, PYR, R5P, PEP, GAP, F6P, NADPH, ACCOA, NAD, ATP, KmG6P, KmE4P, KmPGA3, KmOAA, KmAKG, KmPYR, KmR5P, KmPEP, KmGAP, KmF6P, KmNADPH, KmACCOA, KmNAD, KmATP)
   with Vmax = 9.74137, KmG6P = 1.20911, KmE4P = 1.63298, KmPGA3 = 0.0764619, KmOAA = 0.0248351, KmAKG = 5.11989, KmPYR = 0.00463904, KmR5P = 0.021234, KmPEP = 0.457734, KmGAP = 0.024854, KmF6P = 0.366423, KmNADPH = 3.59774, KmACCOA = 0.0494404, KmNAD = 2.82239, KmATP = 0.0468266
61. ATP_MAINTENANCE: ATP <=> ADP + P
   rate = cell * Function_for_ATP_MAINTENANCE(Vmax, ADP, P, ATP, Keq)
   with Vmax = 1.30166, Keq = 3.63369
62. XCH_GLC: GLCx <=> GLCp
   rate = Function_for_XCH_RMM(Vmax, GLCx, GLCp, Km)
   with Vmax = 100, Km = 10
63. PIT: Pp + Hout <=> P + Hin
   modifiers: Hout, Hin
   rate = Function_for_PIT(Vmax, Hout, Hin, Pp, KmPp, Kr, P, KmP)
   with Vmax = 7.146, KmPp = 0.025, Kr = 0.1, KmP = 12.18
64. XCH_P: Px <=> Pp
   rate = Function_for_XCH_RMM(Vmax, Px, Pp, Km)
   with Vmax = 100, Km = 10
65. XCH_ACE1: ACE <=> ACEp
   rate = Function_for_XCH_RMM(Vmax, ACEx, ACEp, Km)
   with Vmax = 100, Km = 10
66. _ACE_OUT: ACEx => (nothing)
   rate = extracellular * k1 * ACEx_0
   with k1 = 0
67. XCH_ACE2: ACEp <=> ACEx
   rate = Function_for_XCH_RMM(Vmax, ACEp, ACEx_0, Km)
   with Vmax = 100, Km = 10
68. GL6P_HYDROLYSIS: GL6P <=> PGN
   rate = cell * Function_for_GL6P_HYDROLYSIS(KGl6Phydrol, GL6P, PGN, KeqGl6Phydrol)
   with KGl6Phydrol = 0.000167, KeqGl6Phydrol = 42.8
69. _1_1_G3pD: DAP + NADPH <=> G3P + NADP
   rate = cell * Function_for__1_1_G3pD(Vmax, DAP, NADPH, G3P, NADP, Keq, Kma, Kmb, Kmp, Kmq)
   with Vmax = 0.03095, Keq = 900, Kma = 0.18, Kmb = 0.0034, Kmp = 0.03, Kmq = 0.165
70. _1_2_G3pP: G3P => GLY + P
   rate = cell * Henri_Michaelis_Menten__irreversible(G3P, Km, V)
   with Km = 2.9, V = 0.7741

This is Oliveira2020 - Beta-Alanine pathway for 3-hydroxypropionate production from glucose (BioModels MODEL2010030002).



Beta-Alanine pathway for 3-hydroxypropionate production from glucose. (part 1 of 2)